OptFlux repository model iCM925: Riboflavin metabolism
Organism: an organism that the file does not name
10 reactions and 19 genes.

1. 3,4-Dihydroxy-2-butanone-4-phosphate synthase, EC 4.1.99.12
   ru5p-D → db4p + for + h  (cytoplasm)
   Genes: Cbei_1226

2. RBFS
   4r5au + db4p → dmlz + 2 h2o + pi  (cytoplasm)
   Genes: Cbei_1225 or Cbei_1227

3. Riboflavin synthase, EC 2.5.1.9
   2 dmlz → 4r5au + ribflv  (cytoplasm)
   Genes: Cbei_1227 or Cbei_1225

4. Riboflavin kinase, EC 2.7.1.26
   atp + ribflv → adp + fmn + h  (cytoplasm)
   Genes: Cbei_1206

5. FMN adenylyltransferase, EC 2.7.7.2
   atp + fmn + h → fad + ppi  (cytoplasm)
   Genes: Cbei_1206

6. FMN reductase, EC 1.5.1.-, 1.5.1.36, 1.5.1.39
   fmn + h + nadh → fmnh2 + nad  (cytoplasm)
   Genes: Cbei_3580 or Cbei_3484 or Cbei_3354 or Cbei_0739 or Cbei_3046 or Cbei_2735 or Cbei_0273 or Cbei_4970 or Cbei_2211 or Cbei_4585 or Cbei_4524 or Cbei_2055 or Cbei_3895 or Cbei_3736

7. GTP cyclohydrolase II
   gtp + 3 h2o → 25dhpp + for + 2 h + ppi  (cytoplasm)
   Genes: Cbei_1226

8. Diaminohydroxyphosphoribosylaminopyrimidine deaminase
   25dhpp + h + h2o → 5apru + nh4  (cytoplasm)
   Genes: Cbei_1224

9. 5-amino-6-(5-phosphoribosylamino)uracil reductase, EC 1.1.1.193
   5apru + h + nadph → 5aprbu + nadp  (cytoplasm)
   Genes: Cbei_1224

10. Pyrimidine phosphatase, EC 3.1.3.-, 3.1.3.104
   5aprbu + h2o → 4r5au + pi  (cytoplasm)
   Genes: Cbei_1225 or Cbei_1227

Genes: Cbei_1224, Cbei_1226, Cbei_1206, Cbei_3580, Cbei_3484, Cbei_3354, Cbei_0739, Cbei_3046, Cbei_2735, Cbei_0273, Cbei_4970, Cbei_2211, Cbei_4585, Cbei_4524, Cbei_2055, Cbei_3895, Cbei_3736, Cbei_1225, Cbei_1227